Glutamine oncometabolites and energy production from glutamine
Glutamine reliance in cell metabolism. Hee Chan Yoo, et al. Exp Mol Med. 2020 Sep;52(9):1496-1516. PMC8080614, F5

a Several mutations in enzymes in the glutaminolysis pathway are responsible for the production of oncometabolites. Mutation of IDH1 and IDH2 produces R-2-HG from α-KG, which, when accumulated, leads to the inhibition of dioxygenases, in turn leading to the activation of TET and JHDM enzymes inside the nucleus. Mutation of SDH arrests the TCA cycle, resulting in an increase in the succinate concentration. A high concentration of succinate has an effect similar to the oncometabolite effect of R-2-HG. Additionally, impaired function of FH prevents further metabolism of fumarate, leading to its accumulation. FH impairment inhibits the function of Keap1 and PHD, which stimulates the transcription of protooncogenes. Gln glutamine, Glu glutamate, α-KG α-ketoglutarate, IDH isocitrate dehydrogenase, 2OGDH 2-oxoglutarate dehydrogenase, SDH succinate dehydrogenase, FH fumarate hydratase, R-2-HG R-2-hydroxyglutarate, Keap1 Kelch-like ECH-associated protein 1, PHD prolyl hydroxylase, TETs ten-eleven translocation enzymes, JHDMs JmjC domain-containing histone demethylases, Me methylation. b. Glutamine anaplerosis is a key mitochondrial metabolic pathway for cancer cell growth and survival. Influx of glutamine-derived α-KG into the TCA cycle replenishes the intermediates and consequently generates NADH, FADH2, and GTP. The generated GTP can be readily converted to an equal amount of ATP. Additionally, glutamate and α-KG produced via glutaminolysis participate in the malate-aspartate shuttle, promoting the transport of NADH from the cytosol into mitochondria. Elevated mitochondrial NADH and FADH2 levels collectively contribute to enhanced ATP production via OXPHOS through the ETC. Gln glutamine, Glu glutamate, Asp aspartate, αKG α-ketoglutarate, GOT1/2 glutamic-oxaloacetic transaminase 1/2, MDH1/2 malate dehydrogenase 1/2, OAA oxaloacetate, OGC 2-oxoglutarate carrier, AGC aspartate-glutamate carrier, ETC electron transport chain.

Possible Homo sapiens genes, matched automatically to the figure's text: FH, IDH2, KEAP1, IDH1, MDH1, TG, MDH2, GOT2, GOT1
